ITCH: pathway-derived functional interactions
Reactome functional interaction network. Organism: Homo sapiens.

- ITCH acts on [activation, catalysis] TP73.
- ITCH acts on [activation, same complex, shared input] ERBB4, NOTCH1.
- ITCH acts on [activation] CXCL12, CXCR4, HGS, NRG1, TP63.
- ITCH acts on [catalysis, same complex, shared input] GLI1, IFIH1, MAVS, PCBP2, RIGI, RNF135, RPS27A, SUFU, TRIM25, TRIM4, UBA52, UBB, UBC.
- ITCH acts on [catalysis] IKBKG, NOD1, NOD2, RIPK2.
- ITCH acts on and is inhibited (-) by [activation, inhibition] VPS4A, VPS4B.
- ITCH is acted on by [catalysis] ADRM1, PSMA1, PSMA2, PSMA3, PSMA4, PSMA5, PSMA6, PSMA7, PSMB1, PSMB2, PSMB3, PSMB4, PSMB5, PSMB6, PSMB7, PSMC1, PSMC2, PSMC3, PSMC4, PSMC5, PSMC6, PSMD1, PSMD11, PSMD12, PSMD13, PSMD14, PSMD2, PSMD3, PSMD6, PSMD7, PSMD8, SEM1.
- ITCH is functionally linked, without direction, to [same complex, shared input] DTX1, MLKL, NUMB, UBE2L3.